Reaction catalysed:
- 4-aminobenzoate + NADH + O2 + 2 H(+) = 4-aminophenol + CO2 + NAD(+) + H2O
- 4-aminobenzoate + NADPH + O2 + 2 H(+) = 4-aminophenol + CO2 + NADP(+) + H2O
Rhea reactions: 4-aminobenzoate + NADH + O2 + 2 H(+) = 4-aminophenol + CO2 + NAD(+) + H2O (RHEA:11052); 4-aminobenzoate + NADPH + O2 + 2 H(+) = 4-aminophenol + CO2 + NADP(+) + H2O (RHEA:11056)

This is EC 1.14.13.27, 4-aminobenzoate 1-monooxygenase.
Other names: 4-aminobenzoate dehydrogenase; 4-aminobenzoate hydroxylase
Class: Oxidoreductases (EC 1.-.-.-) > Acting on paired donors, with incorporation or reduction of molecular oxygen. The oxygen incorporated need not be derived from O2 (EC 1.14.-.-) > With NADH or NADPH as one donor, and incorporation of one atom of oxygen (EC 1.14.13.-)
Comments:
- Acts on anthranilate and 4-aminosalicylate but not on salicylate (cf. EC 1.14.13.1).
